Compound: Mecoprop-P
KEGG compound C18608
Also called: (R)-2-(4-Chloro-o-tolyloxy)propionic acid; (R)-2-(4-Chloro-2-methylphenoxy)propanoate; (R)-Mecoprop

Properties:
- Formula: C10H11ClO3
- Exact mass: 214.0397
- Mol weight: 214.6455

Reactions:
- Mecoprop-P + 2-Oxoglutarate + Oxygen <=> 4-Chloro-2-methylphenol + Pyruvate + Succinate + CO2 (R10539, EC 1.14.11.44)

Classification:
- Pesticides > Pesticides > Herbicides > Phenoxy herbicides

Cross-references:
- CAS: 16484-77-8
- PubChem: 124489282
- ChEBI: 75703
- ChEMBL: CHEMBL2145254
